The DUF1656 Potential Actinobacterial Antimicrobial Peptide (DUF1656) Family (TC 9.B.319)
============================================================

Transporter Classification Database family. Class 9: Incompletely Characterized Transport Systems; subclass 9.B: Putative transport proteins.

9.b.319. The DUF1656 Potential Actinobacterial Antimicrobial Peptide (DUF1656) Family This family came up when a eukaryotic antimicrobial peptide (TC# 1.C.34.3.1) was BLASTed against the NCBI protein database. Although it was not apparently homologous, the actinobacterial protein had thousands of homologues, mostly from actinobacteria. They are mostly of about 80 aas in length.